# DOK1 (docking protein 1)

Organism: Homo sapiens
Source: PhosphoSitePlus regulatory sites

Modified sites with a known effect (10):
- Y146 phosphorylation: EMLENSLySPTWEGS | function: molecular association, regulation | protein binding: DOK2 (induced); DOK1 (induced) | note: Dok1/Dok2 oligomerization required for ERK1/2 and NFAT activation | PMID 16177091
- Y296 phosphorylation: LDSPPALyAEPLDSL | function: molecular association, regulation; intracellular localization | protein binding: RASA1 (induced); CD45 (induced) | PMID 10688886; 19481264
- Y315 phosphorylation: CPSQDSLySDPLDST | function: molecular association, regulation | protein binding: RASA1 (induced) | PMID 10688886
- Y362 phosphorylation: DPKEDPIyDEPEGLA | function: protein degradation; molecular association, regulation; ubiquitination; activity, inhibited; phosphorylation | process: signaling pathway regulation | protein binding: CBLL1 (induced); RASA1 (induced); NCK1 (induced) | note: regulates TCR/CD28 signaling | PMID 11551902; 22252131; 34145060
- Y398 phosphorylation: ARVKEEGyELPYNPA | function: molecular association, regulation; phosphorylation | protein binding: RASA1 (induced); NCK1 (induced) | PMID 11551902
- S439 phosphorylation: EPGTATGsGIKSHNS | process: cell motility, induced; cell growth, inhibited | PMID 15574499
- S443 phosphorylation: ATGSGIKsHNSALYS | process: cell motility, induced; cell growth, inhibited | PMID 15574499
- S446 phosphorylation: SGIKSHNsALYSQVQ | process: cell motility, induced; cell growth, inhibited | PMID 15574499
- Y449 phosphorylation: KSHNSALySQVQKSG | function: molecular association, regulation | protein binding: CD45 (induced); SH2D1A (induced) | PMID 10852966; 19481264
- S450 phosphorylation: SHNSALYsQVQKSGA | process: cell motility, induced; cell growth, inhibited | PMID 15574499

Protein type: Adaptor/scaffold; Motility/polarity/chemotaxis
UniProt: Q99704
